A KEGG ortholog group

Pathways:
ABC transporters (map02010)
Lysosome (map04142)

Diseases:
Gingival fibromatosis with hypertrichosis (H02417)

Functional classification:
KEGG Orthology (KO) > Brite Hierarchies > Protein families: signaling and cellular processes > Transporters
Transporters > ABC transporters, eukaryotic type > ABCA (ABC1) subfamily > ABCA5, 6, 8, 9, 10 subgroups

The ortholog described above: ATP-binding cassette, subfamily A (ABC1), member 5
KEGG ortholog K05648
Symbol: ABCA5

Genes in model organisms:
Homo sapiens (human): ABCA5
Mus musculus (house mouse): Abca5
Rattus norvegicus (rat): Abca5
Danio rerio (zebrafish): abca5

Cross-references:
TC: 3.A.1.211

References:
Kubo Y et al. ABCA5 resides in lysosomes, and ABCA5 knockout mice develop lysosomal disease-like symptoms. Mol Cell Biol 25:4138-49 (2005) doi:10.1128/MCB.25.10.4138-4149.2005
